L-lysine biosynthesis IV

Organism: Saccharomyces cerevisiae S288C
Source: YeastCyc 27.5

Reactions in order:
1. 2-oxoglutarate + H2O + acetyl-CoA => H+ + (2R)-homocitrate + coenzyme A (EC 2.3.3.14; HOMOCITRATE-SYNTHASE-RXN)
   enzyme: homocitrate synthase, encoded by LYS21 (YDL131W), LYS20 (YDL182W); evidence: experimental, PMID 18524920
2. (2R)-homocitrate => H2O + cis-homoaconitate (EC 4.2.1.114; RXN3O-1983; spontaneous)
   part of the overall reaction (2R)-homocitrate => (1R,2S)-homoisocitrate
   enzyme: homoaconitate hydratase, encoded by LYS4 (YDR234W)
3. H2O + cis-homoaconitate => (1R,2S)-homoisocitrate (EC 4.2.1.36; HOMOACONITATE-HYDRATASE-RXN)
   part of the overall reaction (2R)-homocitrate => (1R,2S)-homoisocitrate
   enzyme: homoaconitate hydratase, encoded by LYS4 (YDR234W)
4. NAD+ + (1R,2S)-homoisocitrate => NADH + CO2 + 2-oxoadipate (EC 1.1.1.87, 1.1.1.286; RXN-7970; location: mitochondrial lumen)
   enzyme: homo-isocitrate dehydrogenase, encoded by LYS12 (YIL094C); cofactors: Mg2+; evidence: experimental, PMID 4284830, 17223711
5. 2-oxoadipate + L-glutamate <=> 2-oxoglutarate + L-2-aminoadipate (EC 2.6.1.39; 2-AMINOADIPATE-AMINOTRANSFERASE-RXN)
   enzyme: 2-aminoadipate transaminase, encoded by YER152C
   enzyme: 2-aminoadipatee:2-oxoglutarate aminotransferase, encoded by ARO8 (YGL202W); cofactors: pyridoxal 5'-phosphate; evidence: experimental, PMID 21982920
6. ATP [cytosol] + L-2-aminoadipate [cytosol] + a holo-[LYS2 L-2-aminoadipyl-carrier-protein] [cytosol] => AMP [cytosol] + diphosphate [cytosol] + L-2-aminoadipyl-[LYS2 L-2-aminoadipyl-carrier-protein] [cytosol] (RXN-16757)
   part of the overall reaction L-2-aminoadipate [cytosol] + ATP [cytosol] + NADPH [cytosol] + H+ [cytosol] => (S)-2-amino-6-oxohexanoate [cytosol] + AMP [cytosol] + diphosphate [cytosol] + NADP+ [cytosol]
   enzyme: L-2-aminoadipate reductase, encoded by LYS2 (YBR115C); cofactors: 4'-phosphopantetheine; evidence: experimental, PMID 10320345
7. L-2-aminoadipyl-[LYS2 L-2-aminoadipyl-carrier-protein] [cytosol] + NADPH [cytosol] + H+ [cytosol] => (S)-2-amino-6-oxohexanoate [cytosol] + a holo-[LYS2 L-2-aminoadipyl-carrier-protein] [cytosol] + NADP+ [cytosol] (RXN-16758)
   part of the overall reaction L-2-aminoadipate [cytosol] + ATP [cytosol] + NADPH [cytosol] + H+ [cytosol] => (S)-2-amino-6-oxohexanoate [cytosol] + AMP [cytosol] + diphosphate [cytosol] + NADP+ [cytosol]
   enzyme: L-2-aminoadipate reductase, encoded by LYS2 (YBR115C); cofactors: 4'-phosphopantetheine; evidence: experimental, PMID 10320345
8. H+ + L-glutamate + (S)-2-amino-6-oxohexanoate + NADPH => L-saccharopine + NADP+ + H2O (EC 1.5.1.10; RXN3O-127)
   enzyme: saccharopine dehydrogenase (NADP+, L-glutamate-forming), encoded by LYS9 (YNR050C); evidence: experimental, PMID 4380448. Note: The enzyme saccharopine dehydrogenase, also referred to as aminoadipic semialdehyde-glutamate reductase (NADP+, L-glutamate-forming) has been purified from bakers yeast and shown to catalyze the reversible conversion of saccharopine from 2-aminodiapic-6-semialdehyde [PMID 4380448].
9. H2O + NAD+ + L-saccharopine => 2-oxoglutarate + L-lysine + NADH + H+ (EC 1.5.1.7; 1.5.1.7-RXN)
   enzyme: saccharopine dehydrogenase (NAD+, L-lysine-forming), encoded by LYS1 (YIR034C)

Genes (9): LYS21, LYS20, LYS4, LYS12, YER152C, ARO8, LYS2, LYS9, LYS1

Identifier: LYSINE-AMINOAD-PWY
Pathway class: L-lysine Biosynthesis
Evidence: author statement, computational
References: PMID 10714900

Summary:
Six pathways are now recognized in bacteria, most algae, fungi and higher plants for the biosynthesis of L-lysine. They are divided into two groups - the diaminopimelate (DAP) pathways, and the L-2-aminoadipate pathways.

In the pathways that belong to the DAP group, lysine is produced from aspartate (along with methionine, threonine and isoleucine). The pathways of the L-2-aminoadipate group oriceed via the synthesis of the intermediate L-2-aminoadipate (α-aminoadipate). Two variants of the aminoadipate paThway exist - in yeast and fungi, as well as Euglena, the pathway continues with the key enzyme L-2-aminoadipate reductase, leading to the intermediate L-saccharopine [PMID 11029074], while in prokaryotes the pathway continues in a path similar to bacterial arginine biosynthesis (see L-lysine biosynthesis V).

The yeast Saccharomyces cerevisiae synthesizes L-lysine via an L-α-aminoadipate pathway [PMID 10714900]. Intermediates in this pathway are often incoporated into secondary metabolites. For example, it has been well-documented that L-2-aminoadipate is required for penicillin production (see isopenicillin N biosynthesis) [PMID 10714900].

Regulation of the lysine biosynthetic pathway in Saccharomyces cerevisiae is an interaction between general amino acid control (via Gcn4p), feedback inhibition of EC 2.3.3.14 activity by L-lysine [PMID 10103047], and induction of the transcriptional activator Lys14p by (S)-2-amino-6-oxohexanoate [PMID 10975256].
